Carbonic anhydrase 12 (gene CA12, UniProt O43570, HMDBP03077, locus 15q22); also called CA-XII, Carbonate dehydratase XII, Carbonic anhydrase XII, Tumor antigen HOM-RCC-3.1.3

Organism: Homo sapiens
EC: 4.2.1.1
Location: Membrane; Single-pass type I membrane protein
General function: Involved in carbonate dehydratase activity
Specific function: Reversible hydration of carbon dioxide.
Domains: Carb_anhydrase (PF00194)

Reactions
Hydrogen carbonate = CO(2)+ Water = CO(2) (experimental data)
reaction R00132 (experimental data)

Associated metabolites
Zinc; Carbon dioxide; Water; Hydrogen carbonate; Benzthiazide (PMID 19119014); Hydroflumethiazide (PMID 19119014); Zonisamide (PMID 19703035, 18537527, 18782051, 17762320, 17582922)

Gene Ontology
Biological process: small molecule metabolic process; bicarbonate transport; one-carbon metabolic process
Cellular component: integral to membrane; plasma membrane
Component: integral to membrane; intrinsic to membrane; membrane part; cell part
Function: cation binding; carbonate dehydratase activity; ion binding; lyase activity; carbon-oxygen lyase activity; hydro-lyase activity; zinc ion binding; transition metal ion binding; catalytic activity; binding; metal ion binding
Molecular function: carbonate dehydratase activity; zinc ion binding; metal ion binding
Process: metabolic process; one-carbon metabolic process; cellular metabolic process

References
PMID 15489334, PMID 19186056, PMID 19206230, PMID 18618712, PMID 17314045, PMID 17407288, PMID 17705204, PMID 9636197, PMID 9770531, PMID 11493685